cellobiose degradation locus of Klebsiella oxytoca (PUL0041)

Experimentally studied polysaccharide utilization locus (dbCAN-PUL).
Substrate: cellobiose
Direction: degradation
Organism: Klebsiella oxytoca
Genome: U61727 , 1-3733
Loci: casRAB
Evidence: Southern Blot, enzyme activity assay
PMID: 9023916
CAZyme families: GH1
Paper: Cloning of cellobiose phosphoenolpyruvate-dependent phosphotransferase genes: functional expression in recombinant Escherichia coli and identification of a putative binding region for disaccharides. 9023916, Appl Environ Microbiol. 1997 Feb;63(2):355-63. doi: 10.1128/aem.63.2.355-363.1997.

Genomic libraries from nine cellobiose-metabolizing bacteria were screened for cellobiose utilization. Positive clones were recovered from six libraries, all of which encode phosphoenolpyruvate:carbohydrate phosphotransferase system (PTS) proteins. Clones from Bacillus subtilis, Butyrivibrio fibrisolvens, and Klebsiella oxytoca allowed the growth of recombinant Escherichia coli in cellobiose-M9 minimal medium. The K. oxytoca clone, pLOI1906, exhibited an unusually broad substrate range (cellobiose, arbutin, salicin, and methylumbelliferyl derivatives of glucose, cellobiose, mannose, and xylose) and was sequenced. The insert in this plasmid encoded the carboxy-terminal region of a putative regulatory protein, cellobiose permease (single polypeptide), and phospho-beta-glucosidase, which appear to form an operon (casRAB). Subclones allowed both casA and casB to be expressed independently, as evidenced by in vitro complementation. An analysis of the translated sequences from the EIIC domains of cellobiose, aryl-beta-glucoside, and other disaccharide permeases allowed the identification of a 50-amino-acid conserved region. A disaccharide consensus sequence is proposed for the most conserved segment (13 amino acids), which may represent part of the EIIC active site for binding and phosphorylation.

Genes in order:

casR, 1-291 (+): PTS antiterminator
casA, 456-2321 (+): transporter, TC 4.A.1.2.2
casB, 2339-3733 (+): CAZyme, GH1